Curated chemical-gene interactions, Comparative Toxicogenomics Database (part 1 of 2)
Organism: Rattus norvegicus

The compound results in increased expression of mRNA:
- Adipoq, Alas1, Aldh5a1, Apeh, Apob, Atp5po, Atp6ap1, Cxcl10, Epha8, Ereg, Ghrh, Gzmc, Hspa1a, Ikbkb, Klhl41, Lbp, Lcp2, Ldha, Mcpt1, Nme7, Oxt, Pfkfb4, Rab14, Rph3a, Rpn2, S100a6, Slc1a5, Slc22a6, Slco1a1, Slfn3, SMR2, Stk17b (PMID 17010207)
- Fshr, Inha, Map1lc3a, Pik3cg, Pten, Rheb, Rps6kb1, Shbg (PMID 27832966)
- Cmklr2, Drd2, Ednrb, Gad1, Oprm1, Prlhr, Ptgdr (PMID 15620428)
- Casp1, Il1b, Nlrp3, Rela (PMID 35998786)
- Abcb1a, Abcb1b (PMID 20961954)
- Bax, Casp3 (PMID 32815738)
- Ddit3, Hspa5 (PMID 19429228)
- Esr1, S100g (PMID 12062901)
- C3 (PMID 11086226)
- Cyp3a23-3a1 (PMID 10707959)
- Gpx4 (PMID 17679765)
- Pgr (PMID 14763995)
- Ucp2 (PMID 22946080)

The compound results in decreased expression of protein:
- Ahcy, Anxa7, Arpc2, Capzb, Dld, Eno1, Erp29, G6pd, Gpd1, Gstm6, Hspb1, Nit1, Oat, Pitpna, Ppp1cb, Prdx4, Prdx6, Psma1, Psmb4, Psmc2, Tardbp, Tor1a, Tubb6 (PMID 19260726)
- Ccnd1, Ccnd2, Ccne1, E2f1, Gli1, Mki67, Myc, Shh, Smo, Sox2 (PMID 39111523)
- Casp3, Cdh2, Fshr, Mtor, Pik3r1, Pten, Shbg, Tf, Vim (PMID 27832966)
- Cpt1a, Pparg, Prkaa1, Tsc1, Tsc2 (PMID 29641977)
- Bdnf, Creb1, Ntrk2 (PMID 35662570)
- Cldn1, Tjp1 (PMID 32240654)
- Fshb, Lhb (PMID 32815738)
- Acp5 (PMID 34219512)
- Cyp2c11 (PMID 11731036)
- Rbfox3 (PMID 37466128)
- Slc2a2 (PMID 21472897)
- Tff1 (PMID 35998786)

The compound results in decreased expression of mRNA:
- Adra2c, Avpr1b, Avpr2, Casr, Chrm2, Cnr1, Drd1, F2rl1, Gad2, Galr1, Gper1, Gpr19, Grm1, Grm2, Grm6, Grpr, Htr1f, Oprd1, Oprl1, P2rx2, P2ry1, Ptger2, Ptger4, Ptgfr, Sctr, Tacr2, Tshr (PMID 15620428)
- Gck, Hnf1a, Ogdh, Pdx1, Slc2a2, Snap25 (PMID 22946080)
- Akt1, Mtor, Pdk1, Pik3cg, Rps6kb1 (PMID 27832966)
- Bcl2, Hsd17b3, Star (PMID 32815738)
- Bdnf, Creb1, Ntrk2 (PMID 35662570)
- Galr2, Grin1, Pdgfrb (PMID 15518916)
- Clu (PMID 17558187)
- Hsd3b1 (PMID 17229994)
- S100g (PMID 14654251)

The compound results in increased expression of protein:
- Actb, Actr1a, Akr1b15, Akr1c14, Anxa3, Atp5f1b, Blvrb, Des, Dsp, Gdi2, Nme2, Pdia3, Pebp1, Prdx6, Psma2, Tcp1, Tufm, Wdr1 (PMID 19260726)
- Aif1, Hmox1, Myd88, Nfe2l2, Nos2, Ptgs2, Tlr4, Traf6 (PMID 30481583)
- Esr2, Hmgb1, Thra, Thrb (PMID 34464681)
- Casp1, Il18, Nlrp3 (PMID 35998786)
- Casp3, Gfap, Ngf (PMID 37466128)
- Il1b, Il6, Tnf (PMID 32240654)
- C3 (PMID 11086226)
- Ddit3 (PMID 19429228)
- Esr1 (PMID 11731036)
- Ins1 (PMID 21472897)
- Pomc (PMID 22765982)
- S100g (PMID 12759100)
- Star (PMID 19883722)

The compound results in increased phosphorylation of protein:
- Ikbkb, Rela (PMID 35998786)
- Mapk1, Mapk3 (PMID 15531431)

The compound results in decreased activity of protein:
- Cat (PMID 21472897)
- Cyp2c11 (PMID 11731036)
- Gsr (PMID 32815738)

The compound affects the expression of mRNA:
- Cdh2, Tf, Tsc2 (PMID 27832966)

The compound results in decreased expression of protein modified form:
- Creb1, Ntrk2 (PMID 35662570)
- Mtor (PMID 27832966)

The compound affects the expression of protein:
- Hspa5, Pdia3 (PMID 19429228)
- Map1lc3b (PMID 27832966)

The compound binds to protein:
- Ar (PMID 14565775)
- Esr1 (PMID 11086226)

The compound results in increased expression of protein modified form:
- Casp3 (PMID 17065434)
- Mtor (PMID 29641977)

The compound analog results in decreased expression of mRNA:
- Cyp11a1, Star (PMID 22771390)

The compound results in increased secretion of protein:
- Ins1 (PMID 15778011)
- Prl (PMID 15811834)

The compound results in increased activity of protein:
- Esr1 (PMID 12504345)

The compound results in increased cleavage of protein:
- Map1lc3b (PMID 27832966)

The compound results in decreased phosphorylation of protein:
- Mtor (PMID 27832966)

Interactions in context:
- lycium barbarum polysaccharide inhibits the reaction [[the compound co-treated with octylphenol] affects the expression of and results in increased activity of ACHE protein] (PMID 38642822)
- [the compound co-treated with octylphenol] affects the expression of and results in increased activity of ACHE protein (PMID 38642822)
- nobiletin inhibits the reaction [the compound results in increased expression of BAX mRNA] (PMID 32815738)
- nobiletin inhibits the reaction [the compound results in decreased expression of BCL2 mRNA] (PMID 32815738)
- 4-(4-fluorophenyl)-2-(4-hydroxyphenyl)-5-(4-pyridyl)imidazole inhibits the reaction [[the compound co-treated with octylphenol] results in decreased expression of BDNF protein] (PMID 38642822)
- Acetylcysteine inhibits the reaction [[the compound co-treated with octylphenol] results in decreased phosphorylation of BDNF protein] (PMID 38642822)
- lycium barbarum polysaccharide inhibits the reaction [[the compound co-treated with octylphenol] results in decreased phosphorylation of BDNF protein] (PMID 38642822)
- [the compound co-treated with octylphenol] results in decreased expression of BDNF protein (PMID 38642822)
- nobiletin inhibits the reaction [the compound results in increased expression of CASP3 mRNA] (PMID 32815738)
- thymoquinone inhibits the reaction [the compound results in increased expression of CASP3 protein] (PMID 37466128)
- nobiletin inhibits the reaction [the compound results in decreased activity of CAT protein] (PMID 32815738)
- the compound affects the reaction [CGA protein results in increased expression of CYP11A1 protein] (PMID 19883722)
- the compound affects the reaction [CGA protein results in increased expression of STAR protein] (PMID 19883722)
- the compound inhibits the reaction [CGA protein results in increased secretion of Testosterone] (PMID 19883722)
- 4-(4-fluorophenyl)-2-(4-hydroxyphenyl)-5-(4-pyridyl)imidazole inhibits the reaction [[the compound co-treated with octylphenol] results in decreased phosphorylation of CREB1 protein] (PMID 38642822)
- Acetylcysteine inhibits the reaction [[the compound co-treated with octylphenol] results in decreased phosphorylation of CREB1 protein] (PMID 38642822)
- lycium barbarum polysaccharide inhibits the reaction [[the compound co-treated with octylphenol] results in decreased phosphorylation of CREB1 protein] (PMID 38642822)
- [the compound co-treated with octylphenol] results in decreased phosphorylation of CREB1 protein (PMID 38642822)
- nobiletin inhibits the reaction [the compound results in decreased expression of FSHB protein] (PMID 32815738)
- thymoquinone inhibits the reaction [the compound results in increased expression of GFAP protein] (PMID 37466128)
- nobiletin inhibits the reaction [the compound results in decreased activity of GSR protein] (PMID 32815738)
- the compound results in increased expression of and results in increased activity of HSD11B1 protein (PMID 22765982)
- nobiletin inhibits the reaction [the compound results in decreased expression of HSD17B3 mRNA] (PMID 32815738)
- nobiletin inhibits the reaction [the compound results in decreased expression of HSD3B1 mRNA] (PMID 32815738)
- lycium barbarum polysaccharide inhibits the reaction [[the compound co-treated with octylphenol] results in decreased expression of HTR6 protein] (PMID 38642822)
- [the compound co-treated with octylphenol] results in decreased expression of HTR6 protein (PMID 38642822)
- Dactinomycin inhibits the reaction [the compound results in increased secretion of INS1 protein] (PMID 15778011)
- Fulvestrant inhibits the reaction [the compound results in increased secretion of INS1 protein] (PMID 15778011)
- nobiletin inhibits the reaction [the compound results in decreased expression of LHB protein] (PMID 32815738)
- 4-(4-fluorophenyl)-2-(4-hydroxyphenyl)-5-(4-pyridyl)imidazole inhibits the reaction [[the compound co-treated with octylphenol] results in decreased expression of MAOA protein] (PMID 38642822)
- Acetylcysteine inhibits the reaction [[the compound co-treated with octylphenol] results in decreased expression of MAOA protein] (PMID 38642822)
- lycium barbarum polysaccharide inhibits the reaction [[the compound co-treated with octylphenol] results in decreased expression of MAOA protein] (PMID 38642822)
- [the compound co-treated with octylphenol] results in decreased expression of MAOA protein (PMID 38642822)
- Acetylcysteine inhibits the reaction [the compound results in increased expression of MAP1LC3B protein] (PMID 27832966)
- Acetylcysteine inhibits the reaction [[the compound co-treated with octylphenol] results in increased phosphorylation of MAPK11 protein] (PMID 38642822)
- lycium barbarum polysaccharide inhibits the reaction [[the compound co-treated with octylphenol] results in increased phosphorylation of MAPK11 protein] (PMID 38642822)
- [the compound co-treated with octylphenol] results in increased phosphorylation of MAPK11 protein (PMID 38642822)
- Acetylcysteine inhibits the reaction [[the compound co-treated with octylphenol] results in increased phosphorylation of MAPK12 protein] (PMID 38642822)
- lycium barbarum polysaccharide inhibits the reaction [[the compound co-treated with octylphenol] results in increased phosphorylation of MAPK12 protein] (PMID 38642822)
- [the compound co-treated with octylphenol] results in increased phosphorylation of MAPK12 protein (PMID 38642822)
- Acetylcysteine inhibits the reaction [[the compound co-treated with octylphenol] results in increased phosphorylation of MAPK13 protein] (PMID 38642822)
- lycium barbarum polysaccharide inhibits the reaction [[the compound co-treated with octylphenol] results in increased phosphorylation of MAPK13 protein] (PMID 38642822)
- [the compound co-treated with octylphenol] results in increased phosphorylation of MAPK13 protein (PMID 38642822)
- Acetylcysteine inhibits the reaction [[the compound co-treated with octylphenol] results in increased phosphorylation of MAPK14 protein] (PMID 38642822)
- lycium barbarum polysaccharide inhibits the reaction [[the compound co-treated with octylphenol] results in increased phosphorylation of MAPK14 protein] (PMID 38642822)
- [the compound co-treated with octylphenol] results in increased phosphorylation of MAPK14 protein (PMID 38642822)
- thymoquinone inhibits the reaction [the compound results in increased expression of NGF protein] (PMID 37466128)
- the compound binds to and results in increased activity of NR1I2 protein (PMID 14613717)
- 4-(4-fluorophenyl)-2-(4-hydroxyphenyl)-5-(4-pyridyl)imidazole inhibits the reaction [[the compound co-treated with octylphenol] results in decreased phosphorylation of NTRK2 protein] (PMID 38642822)
- Acetylcysteine inhibits the reaction [[the compound co-treated with octylphenol] results in decreased phosphorylation of NTRK2 protein] (PMID 38642822)
- lycium barbarum polysaccharide inhibits the reaction [[the compound co-treated with octylphenol] results in decreased phosphorylation of NTRK2 protein] (PMID 38642822)
- [the compound co-treated with octylphenol] results in decreased phosphorylation of NTRK2 protein (PMID 38642822)
- Wortmannin inhibits the reaction [the compound results in decreased expression of PIK3R1 protein] (PMID 27832966)
- Fulvestrant inhibits the reaction [the compound promotes the reaction [POMC protein modified form results in increased secretion of Corticosterone]] (PMID 20837582)
- the compound inhibits the reaction [Nitroprusside inhibits the reaction [POMC protein modified form results in increased secretion of Corticosterone]] (PMID 20837582)
- the compound promotes the reaction [POMC protein modified form results in increased secretion of Corticosterone] (PMID 20837582)
- Nifedipine inhibits the reaction [the compound results in increased secretion of PRL protein] (PMID 15811834)
- Wortmannin inhibits the reaction [the compound results in decreased expression of PTEN protein] (PMID 27832966)
- thymoquinone inhibits the reaction [the compound results in decreased expression of RBFOX3 protein] (PMID 37466128)
- the compound results in increased phosphorylation of and affects the localization of RELA protein (PMID 30481583)
- Fulvestrant inhibits the reaction [the compound results in increased expression of S100G mRNA] (PMID 17504770)
- Wortmannin inhibits the reaction [the compound results in increased expression of SHBG mRNA] (PMID 27832966)
- 4-(4-fluorophenyl)-2-(4-hydroxyphenyl)-5-(4-pyridyl)imidazole inhibits the reaction [[the compound co-treated with octylphenol] results in decreased expression of SIRT1 protein] (PMID 38642822)
- Acetylcysteine inhibits the reaction [[the compound co-treated with octylphenol] results in decreased expression of SIRT1 protein] (PMID 38642822)
- lycium barbarum polysaccharide inhibits the reaction [[the compound co-treated with octylphenol] results in decreased expression of SIRT1 protein] (PMID 38642822)
- [the compound co-treated with octylphenol] results in decreased expression of SIRT1 protein (PMID 38642822)
- the compound affects the reaction [SLC6A3 protein affects the export of Dopamine] (PMID 19479021)
- lycium barbarum polysaccharide inhibits the reaction [[the compound co-treated with octylphenol] results in decreased expression of SOD1 protein] (PMID 38642822)
- [the compound co-treated with octylphenol] results in decreased expression of SOD1 protein (PMID 38642822)
- nobiletin inhibits the reaction [the compound results in decreased expression of STAR mRNA] (PMID 32815738)
- UGT2B1 protein results in increased glucuronidation of the compound (PMID 11836149)

Effects on cell and tissue processes:
- [the compound co-treated with octylphenol] results in decreased acetylcholine secretion, in PC12 Cells (PMID 38642822)
- the compound results in decreased activation of protein kinase B activity, in Testis (PMID 27832966)
- the compound results in decreased activation of protein kinase B activity, in Sertoli Cells, Cells, Cultured (PMID 27832966)
- the compound results in increased apoptotic chromosome condensation, in Hippocampus, Neurons (PMID 35662570)
- Curcumin inhibits the reaction [the compound results in decreased bone development], in Fetus (PMID 34219512)
- the compound results in decreased bone development, in Fetus (PMID 34219512)
- lycium barbarum polysaccharide inhibits the reaction [[the compound co-treated with octylphenol] results in decreased cell redox homeostasis], in PC12 Cells (PMID 38642822)
- [the compound co-treated with octylphenol] results in decreased cell redox homeostasis, in PC12 Cells (PMID 38642822)
- the compound results in decreased cellular metabolic process, in Semen, Spermatozoa (PMID 32815738)
- the compound results in increased DNA catabolic process, endonucleolytic, in Brain (PMID 37466128)
- thymoquinone inhibits the reaction [the compound results in increased DNA catabolic process, endonucleolytic], in Brain (PMID 37466128)
- the compound affects endoplasmic reticulum organization, in Thyroid Gland, Endoplasmic Reticulum (PMID 34464681)
- the compound results in decreased establishment of endothelial blood-brain barrier, in Prefrontal Cortex (PMID 32240654)
- the compound results in decreased establishment of endothelial intestinal barrier, in Intestines (PMID 32240654)
- the compound results in decreased exploration behavior (PMID 30629985)
- the compound affects fatty acid metabolic process, in Urine (PMID 29641977)

Compound: nonylphenol (MeSH C025256)
